Automatic matches of the figure's words to Homo sapiens gene names (unchecked): KRAS, APC, MSH2, MSH6, PMS1, MLH1, BRAF, MGMT

Caption: Outline of the three main pathways of colon carcinogenesis. A classic, conventional pathway is initiated by APC mutations and progresses through the sequential accumulation of genetic mutations and chromosomal instability (CIN), causing microsatellite stable (MSS) tumors. The germline mutation pathway is related to germline mutation of mis-match repair (MMR) genes, seen in Lynch syndrome (hereditary non-polyposis coli) and leads to microsatellite instability (MSI-H). The sessile-serrated-methylation pathway is heterogeneous: a traditional serrated pathway, related to KRAS/BRAF mutations, leading to MSS tumors, with a variable CpG island methylator phenotype (CIMP); a traditional serrated pathway, comprising three subgroups: one leading to MSS and CIMP+ tumors, one associated with BRAF mutated and KRAS-WT and hypermethylation of MGMT and p16 gene promoters; the two others leading to MSI-H and CIMP+ tumors, one associated with BRAF-mutations and KRAS-WT and hypermethylation of the MLH1 gene promoter and the other one associated with BRAF-WT and KRAS-mutated and hypermethylation of the MLH1 gene promoter.
Paper: Colorectal Cancer: Genetic Abnormalities, Tumor Progression, Tumor Heterogeneity, Clonal Evolution and Tumor-Initiating Cells. Ugo Testa, et al. Med Sci (Basel). 2018 Jun;6(2):31. PMC6024750, Figure 3
Pathway figure: Outline of the three main pathways of colon carcinogenesis
